MNXR170486: reaction in the MetaNetX namespace

Reaction: 2 a quinol (MNXM56807) + O2 (MNXM735438) = 2 a quinone (MNXM740099) + 2 H2O (WATER)
Mass and charge balanced.
Compounds:
- a quinol (MNXM56807; chebi:24646), C6H2O2*4, charge 0, SMILES [*]C1=C([*])C(O)=C([*])C([*])=C1O
- O2 (MNXM735438; chebi:15379), O2, charge 0, SMILES O=O
- a quinone (MNXM740099; chebi:132124), C6O2*4, charge 0, SMILES [*]C1=C([*])C(=O)C([*])=C([*])C1=O
- H2O (WATER; mnx:WATER), H2O, charge 0, SMILES [H]O[H]

The same reaction in each source database:
- Rhea 55376: 2 a quinol + O2 = 2 a quinone + 2 H2O
